MNXR200839: [methyl-Co(III) glycine betaine-specific corrinoid protein]--coenzyme M methyltransferase

Reaction: Co(I)-[glycine betaine-specific corrinoid protein] (MNXM1563222) + methyl-coenzyme M (MNXM671) = methyl-Co(III)-[glycine betaine-specific corrinoid protein] (MNXM1563223) + coenzyme M (MNXM399)
Not balanced or not checked.
Compounds:
- Co(I)-[glycine betaine-specific corrinoid protein] (MNXM1563222; rheaG:16947)
- methyl-coenzyme M (MNXM671; chebi:58286), C3H7O3S2, charge -1, SMILES CSCCS(=O)(=O)[O-]
- methyl-Co(III)-[glycine betaine-specific corrinoid protein] (MNXM1563223; rheaG:16948)
- coenzyme M (MNXM399; chebi:58319), C2H5O3S2, charge -1, SMILES O=S(=O)([O-])CCS
EC numbers: 2.1.1.377 ([methyl-Co(III) glycine betaine-specific corrinoid protein]--coenzyme M methyltransferase)

The same reaction in each source database:
- Rhea 66004: methyl-Co(III)-[glycine betaine-specific corrinoid protein] + coenzyme M = Co(I)-[glycine betaine-specific corrinoid protein] + methyl-coenzyme M + H(+)
